BHMT (betaine--homocysteine S-methyltransferase)
Signalling relations curated in SPIKE. Organism: Homo sapiens.

- Interacts with: BHMT [PMID 12220488]; BHMT [PMID 12220488]